Organism: Homo sapiens
Source: HGNC, functional category of intercellular communication
Parent category: ligand

Members (11):
BMP1, BMP10, BMP15, BMP2, BMP3, BMP4, BMP5, BMP6, BMP7, BMP8A, BMP8B

Category: bmp